Pathway figure: Models of TGFB and Hippo Pathway Signaling Cross Talk(A) The initial model contains binding of Taz/Yap to the complex of pSmad2/3-Smad4, which forms upon activation of the pathway by TGFB addition
Paper: Modeling the Control of TGF-β/Smad Nuclear Accumulation by the Hippo Pathway Effectors, Taz/Yap. Bita Labibi, et al. iScience. 2020 Aug 21;23(8):101416. PMC7452192, F5
Automatic matches of the figure's words to Mus musculus gene names (unchecked): Arc, Smad2, Smad3, Smad4

Caption: Models of TGF-β and Hippo Pathway Signaling Cross Talk(A) The initial model contains binding of Taz/Yap to the complex of pSmad2/3-Smad4, which forms upon activation of the pathway by TGF-β addition. Since Taz/Yap localization is not altered by TGF-β and Taz/Yap is not involved in nucleocytoplasmic shuttling of the Smad complex, these steps (red arrows) are not considered in the simplified model.(B) In the Receptor Activity Alteration (RAA) model, Taz/Yap still binds to the Smad complex; however, the binding has no effect on Smad nuclear accumulation, rather Taz/Yap alters receptor activity.(C) In the Retention Factor (CRF or DRF) models there is a retention factor (X) in the nucleus, which binds to the complex of pSmad23-Smad4-Taz/Yap in a ligand-dependent manner. Factor X is either constant (Constant Retention Factor: CRF) or downregulated by the factor , in the range [0 1] upon knocking down Taz/Yap (Downregulated Retention Factor: DRF).
